Glycolysis in Sparus aurata (Gilthead sea bream)

Class: Carbohydrate degradation

Sub-pathway: D-glyceraldehyde 3-phosphate and glycerone phosphate from D-glucose
Step 4 of 4: Fructose-bisphosphate aldolase B, gene aldob, UniProt P53447, EC 4.1.2.13
  beta-D-fructose 1,6-bisphosphate <=> D-glyceraldehyde 3-phosphate + dihydroxyacetone phosphate [RHEA:14729]
  Location: Cytoplasm, cytoskeleton, microtubule organizing center, centrosome, centriolar satellite
